Organism: Arabidopsis thaliana
Source: AraCyc PMN 17

Reaction steps:
1. 4-aminobutanoate + pyruvate => succinate semialdehyde + L-alanine (EC 2.6.1.96)
   enzyme: 4-aminobutyrate:pyruvate transaminase, encoded by POP2 (AT3G22200.2)
2. H+ + NADPH + succinate semialdehyde => NADP+ + 4-hydroxybutanoate (EC 1.1.1)
   enzyme: enzyme, encoded by AT3G25530, AT2G04137, AT5G63620
3. succinate semialdehyde + H2O + NAD+ => succinate + NADH + 2 H+ (EC 1.2.1.24)
   enzyme: succinic semialdehyde dehydrogenase, encoded by AT1G79440.1; inhibited by AMP (competitive), ATP (noncompetitive), ADP, NADH (competitive)
   follows step 1

Genes (5): POP2, GLYR1, AT2G04137, AT5G63620, ALDH5F1

This is the pathway 4-aminobutanoate degradation IV

Identifier: PWY-6473
Pathway class: 4-Aminobutanoate Degradation
References: PMID 15003233, 13044808, 12627188, 17955994, 18713763, 12859897

Summary:
Supporting evidence for this pathway in Arabidopsis thaliana col: This pathway is on the list of Common Viridiplantae Pathways (CVP) generated for the COMET project, which includes pathways that are thought to be present in all or most Viridiplantae species including algae. All UPP pathways are automatically imported into databases regardless of Pathologic predictions. Summary from MetaCyc: General Background 4-aminobutanoate (GABA) is the major inhibitory neurotransmitter in the mammalian brain. Recent findings suggest that GABA has a role as a signal molecule in plants as well [PMID 15003233]. In animals and plants GABA is produced by the cytosolic enzyme glutamate decarboxylase. The most common path for GABA degradation involves transamination to succinate semialdehyde, followed by oxidation to succinate. Different variants of both enzymes are known. The amino-group acceptor for the transamination can be either 2-oxoglutarate (e.g. in mammalian brain [PMID 13044808]) or pyruvate (e.g. in the plant Arabidopsis thaliana ). Different variants of the second enzyme, succinate semialdehyde dehydrogenase, were shown to possess different cofactor requirement, for either NAD+, NADP+, or NAD(P)+. The action of glutamate decarboxylase, γ-aminobutyrate aminotransferase and succinate semialdehyde dehydrogenase, combined, defines a short pathway known as the "GABA shunt", since it can channel glutamate into the TCA cycle I (prokaryotic), bypassing two steps of that cycle. While there is no evidence for a special role for GABA in bacteria, the capability to degrade it exists in many strains. GABA is present in the environment as a product of plant and animal tissue decay, and many bacteria can synthesize GABA as an intermediate in the degradation of putrescine (see putrescine degradation). The first indication for a bacterial pathway for GABA degradation was found in Pseudomonas fluorescens [PMID 13654294, 13654295]. While some organisms, like Pseudomonas fluorescens, can grow on GABA as the sole carbon and nitrogen source, others, such as Bacillus subtilis, can grow on it only as a nitrogen source [PMID 8951816, 12123465]. About This Pathway 4-aminobutanoate is a neurotransmitter inhibitor and is known to lower the blood pressure in humans [PMID 12627188]. The foods containing 4-aminobutanoate or GABA receives a lot of attention due to their known human health benefits. Wheat germ, wine and chocolate are some of the food products containing 4-aminobutanoate. Several plants synthesize GABA under stress conditions such as anaerobic conditions, low pH, low or high temperatures, darkness, and mechanical manipulation. GABA in plants provides protection against oxidative stress, and is also involved in pollen growth and development. Solanum lycopersicum plants have relatively higher levels of GABA [PMID 17955994], the molecular mechanism underlying GABA accumulation and catabolism is only now being revealed with several enzymes in this pathways being cloned and characterized [PMID 18713763]. It is currently assumed that the main GABA transaminase in plants utilizes pyruvate rather than 2-ketoglutarate. In Arabidopsis thaliana, only the AT3G22200-LER gene, which encodes a pyruvate-dependent transminase (GABA-TP), have been isolated. In an in vitro study, recombinant Arabidopsis GABA-TP used pyruvate and glyoxylate but not 2;-ketoglutarate as an amine acceptor. The GABA contents in flowers of an Arabidopsis GABA-TP-disrupted mutant were 100-fold higher than those measured in wild-type plants [PMID 12859897]. Transaminase activity has also been studied in soybean seeds, rice roots, tobacco leaves, radish mature leaves, tomato leaves and potato tubers, and in all of these cases, pyruvate-dependent activities were 1.2-19 times higher than 2-ketoglutarate-dependent activities [PMID 16658005, 16663565]. The dehydrogenases studied from plants so far appear to prefer NAD [PMID 18713763].
